Role of hypoxia and HIF2A in development of the sympathoadrenal cell lineage and chromaffin cell tumours with distinct catecholamine phenotypic features
Role of hypoxia and HIF2α in development of the sympathoadrenal cell lineage and chromaffin cell tumours with distinct catecholamine phenotypic features. Susan Richter, et al. Adv Pharmacol. ;68:285-317. PMC3785008, F1

Nerve growth factor (NGF) binding to its receptor tyrosine kinase TRKA induces PI3K/AKT signalling, which in turn activates the global translational regulator mTOR. One of its targets is hypoxia inducible factor 2α (HIF2α), a transcription factor able to induce a number of different genes, such as the NOTCH ligand delta-like ligand 4 (DLL4). HIF2α and intracellular NOTCH (ic-NOTCH) jointly activate genes, such as stem cell marker HES1. The HIF2α protein is labelled for degradation by prolyl hydroxylase 3 (PHD3) and processed by the proteasome complex, part of which is the Von Hippel- Lindau (VHL) protein. PHD3 is inhibited by high concentrations of succinate, which can be achieved by inactivation of the enzyme succinate dehydrogenase. When TRKA is not activated by NGF the RAS/MAPK pathway is activated instead leading to induction of the transcription factor c-JUN, which stimulates increased transcription of PHD3. An alternative way of PI3K activation is signalling via the TIE2 receptor, which is normally activated by its ligand angiopoietin-1 (ANG1). When angiopoietin-2 (ANG2) is present ANG1 effects can be inhibited, but when ANG1 is absent ANG2 is also able to induce TIE2 signalling.

Candidate Homo sapiens genes, from OCR of the figure and alias matching: NGF, MTOR, VEGFA, SOD1, SOD2, DLL4, HES1, HEY1, HEY2
Candidate Mus musculus genes, from OCR of the figure and alias matching: Ngf, ras, Mtor, Vegfa, Sod1, Sod2, Dll4, Ang2, Hes1, Hey1, Hey2
